Heptachlor Epoxide
Mus musculus, Comparative Toxicogenomics Database, MeSH D006534

Heptachlor Epoxide results in decreased expression of mRNA:
- Abca1, Abcg1, Abhd17c, Agtr1a, Atl3, Atp9a, Cpt1a, Dppa3, Ecscr, Ephb4, Faah, Fgf21, Fmo1, Gjb3, Hmgcs2, Hsd3b3, Hyal1, Insm1, Klf12, Lpl, Mcam, Mn1, Mpeg1, Mtarc2, Mycn, Mylip, Nefl, Nnt, Orc2, Peg3, Pfkfb1, Phlda3, Psmg3, Ptcd1, Rnf145, Scd1, Scd2, Sdc2, Slc16a2, Sqor, Srsf2, Srsf9, Tceal8, Tdo2, Tmem254, Tnfaip3, Tns1 (PMID 25270620)

Heptachlor Epoxide results in increased expression of mRNA:
- Abcc2, Acp5, Adgre5, Ammecr1l, Ankrd44, Aplp1, Bhlhe40, Camk2n1, Ces2a, Cnot7, Cyp26a1, Cyp2c29, Cyp2c55, Dpp4, Efna1, Elovl6, Exosc8, Gabarapl2, Hagh, Hbegf, Hmgcr, Inhbb, Itpr3, Jmjd6, Llgl2, Lnx2, Mcl1, Msmo1, Myo1f, Ndrg1, Nphs1, Pla2g12a, Plekha5, Porcn, Ptges, Rdh11, Slc25a51, Slc3a2, Sntb2, Steap1, Steap2, Stra8, Tamalin, Tefm, Ttc39b, Usp14, Zmym3 (PMID 25270620)

Heptachlor Epoxide results in decreased activity of protein:
- Cyp1a1 (PMID 15620088)

Heptachlor Epoxide affects the activity of protein:
- Gsr (PMID 15620088)

Heptachlor Epoxide results in increased expression of protein:
- Plcg1 (PMID 11246134)

Heptachlor Epoxide results in decreased expression of protein alternative form:
- Prkce (PMID 11170310)

Heptachlor Epoxide results in increased expression of protein alternative form:
- Prkce (PMID 11170310)

Interactions in context:
- Heptachlor Epoxide promotes the reaction [EPHX1 protein results in increased metabolism of stilbene oxide] (PMID 2043152)
- Heptachlor Epoxide inhibits the reaction [EPHX2 protein results in increased metabolism of stilbene oxide analog] (PMID 2043152)
- Heptachlor Epoxide promotes the reaction [EPHX2 protein results in increased metabolism of stilbene oxide] (PMID 2043152)
- Heptachlor Epoxide results in decreased expression of and results in decreased phosphorylation of GJA1 protein (PMID 11246134)
- Heptachlor Epoxide binds to and results in increased activity of NR1I2 protein (PMID 21115097)
